Regulon: feaR regulon
Species: Escherichia coli K-12 MG1655
Database: CoryneRegNet 7
Regulator gene: b1384, DNA-binding transcriptional activator FeaR

Activated targets (2):
- tynA (b1386), copper-containing amine oxidase: site ATTGCCTGCACCTGCCAGGTT and GTTTGGCAGGTGTGCCAGCTT, experimental (RegulonDB)
- feaB (b1385), phenylacetaldehyde dehydrogenase: site AGCTTGTCACAGCTGACAAAG and CGAATGTCACAGCGAAAAAAG, experimental (RegulonDB)
